Relations of Homo sapiens LSM5 in Comparative Toxicogenomics Database, through Pathway Commons
This database curates links between chemicals and genes. Its gene-to-gene pairs are inferred by rule, often only because both genes are linked to the same chemical, so the cited papers may not show a direct effect.

LSM5 has its expression controlled by INS [PMID 28628672].
LSM5 has its state changed by AQP7 [PMID 11972053, 32406909]; AQP9 [PMID 11972053, 19341753, 32406909]; AS3MT [PMID 28537708, 32406909]; CTSL [PMID 23968587, 32406909]; GSTO1 [PMID 16930657, 32406909]; PNP [PMID 12928150, 19248796, 32406909]; SLCO1B1 [PMID 16479312, 32406909].
LSM5 is affected by 3-isobutyl-1-methyl-7H-xanthine [PMID 28628672]; 3-methylcholanthrene [PMID 20348232]; 4,4'-sulfonyldiphenol [PMID 28628672]; Gold [PMID 25523186]; Lactic Acid [PMID 30851411]; aflatoxin M1 [PMID 30928695]; all-trans-retinoic acid [PMID 21934132, 33167477]; arsenite(3-) [PMID 32406909]; azoxystrobin [PMID 33512557]; benzo[a]pyrene [PMID 27901495]; benzo[a]pyrene diol epoxide I [PMID 19150397]; bisphenol A [PMID 25047013, 28628672, 29275510]; bisphenol F [PMID 28628672]; cisplatin [PMID 27392435]; cobalt dichloride [PMID 19376846]; copper(II) sulfate [PMID 19549813]; cyclosporin A [PMID 20106945, 25562108]; dexamethasone [PMID 28628672]; dicrotophos [PMID 28302478]; diethylstilbestrol [PMID 36621641]; formaldehyde [PMID 23649840]; hydrogen peroxide [PMID 21179406]; indometacin [PMID 28628672]; ivermectin [PMID 32959892]; ketoconazole [PMID 36621641].
LSM5 is affected by methylmercury chloride [PMID 28001369]; methylparaben [PMID 31745603]; pyrimidifen [PMID 33512557]; rotenone [PMID 33512557]; sunitinib [PMID 31533062]; thimerosal [PMID 27188386]; valproic acid [PMID 23179753, 25979313]; vorinostat [PMID 27188386]; xylitol [PMID 32275922].
LSM5 is in a complex with AHR; G3BP1.